Exosomes from other cellular sources on photoaged skin
Unveiling exosomes in combating skin aging: insights into resources, mechanisms and challenges. Chen Liang, et al. Stem Cell Res Ther. 2025;16(NA). PMC12395928, F5

Role of exosomes from other cellular sources on photoaged skin. Exosomes from human dermal fibroblasts (HDF-exos), milk (milk-exos), and plants (plant-exos) offer promising anti-aging benefits for skin. HDF-exos restore fibroblast function, enhance collagen synthesis, and activate the TGF-β pathway, effectively reducing wrinkles and improving elasticity. Milk-exos, abundant and accessible, decrease oxidative stress, promote collagen production, and enhance hydration by upregulating factors like filaggrin and aquaporin 3. Plant-exos, especially those from apples and ginseng, provide strong antioxidant and anti-inflammatory effects, reducing ROS and promoting skin repair. Olea europaea leaf-derived nanovesicles (OLELNVs) further combat UV-induced damage and enhance collagen synthesis. Together, these exosomes offer innovative strategies for rejuvenating aging skin and maintaining dermal healthacidic leucine-rich nuclear phosphoprotein 32 family member b (ANP32B); activator protein 1 (AP-1); apple-derived nanovesicles (ADNVs); human foreskin fibroblasts BJ 5ta (BJ-5ta); collagen (COL); cyclooxygenase-2 (COX-2); dermal stem/progenitor cells-derived exosomes (DSPC-exos); extracellular matrix (ECM); ginseng root-derived exosome-like nanoparticles (GrDENs); hyaluronan synthase 2 (HAS2); human dermal fibroblasts-derived exosomes (HDF-exos); interleukin-6 (IL-6); mitogen-activated protein kinase (MAPK); milk-derived exosomes (milk-exos); matrix metalloproteinases 1/8/9 (MMP-1/8/9); matrix metalloproteinase-1 (MMP-1); nuclear factor kappa-b (NF-κB); Olea europaea leaf-derived nanovesicles (OLELNVs); reactive oxygen species (ROS); senescence-associated β-galactosidase (SA-β-Gal); superoxide dismutase (SOD); toll-like receptor 4 (TLR4); wnt/β-catenin signaling pathway (Wnt/β-catenin)

Possible Homo sapiens genes, matched automatically to the figure's text: ANP32B, HAS2, MMP1, TLR4
